microRNA: hsa-miR-6840-3p
Species: Mus musculus
Database: miRTarBase
Content: experimentally tested microRNA to target interactions; genes are those of the organism named

Weak evidence from HITS-CLIP聽, PMID 24038734 (2):
- Cd99 (CD99 antigen)
- Gnl3l (guanine nucleotide binding protein nucleolar 3 like)
